Pathway figure: Remodeled fatty acid metabolism in tumor cells
Paper: Exploring the significance of fatty acid metabolism reprogramming in the pathogenesis of cancer and anticancer therapy. Jiaao Sun, et al. Ann Med. 2024 Dec 30;57(1). PMC11703377, F1
Candidate Homo sapiens genes, from OCR of the figure and alias matching: ACY1, AR, EGFR, ACLY, MTOR, FASN, VHL, SCD

Caption: Remodeled fatty acid metabolism in tumor cells. The synthesis of FAs involves several key enzymes, including ACC, ACLY, and FASN. ACC carboxylates acetyl-CoA to form malonyl-CoA, while ACLY catalyzes the transfer of acetyl-CoA from the mitochondria to the cytoplasm for de novo FAs synthesis. The expression of FASN is regulated by EGFR, ER, AR, and PR. Downstream of these receptors, the PI3K-Akt-mTOR pathway is a candidate pathway. Dysregulated Akt can directly phosphorylate ACLY, leading to increased synthesis of acetyl-CoA. Hypoxia in the tumor microenvironment can also result in overexpression of FASN, possibly through Akt phosphorylation and activation of HIF1, which upregulates the transcriptional regulator SREBP-1. The presence of high levels of reactive oxygen species (ROS) also stimulates the upregulation of ACC by activating the AMPK signaling pathway. The β-oxidation of FAs occurs in three stages: activation, transfer, and oxidation. FAs are activated in the cytoplasm as acyl-CoA, transferred to the mitochondrial matrix via CPT, and oxidized to produce one molecule of acetyl-CoA and a new acyl-CoA, along with three times the energy generated by glucose oxidation. Thin blue arrows indicate biological processes and thick blue arrows indicate up-regulation
